4-toluenesulfonic acid
Homo sapiens, Comparative Toxicogenomics Database, MeSH C029501

Effects on cell and tissue processes:
- [[Polystyrenes results in increased abundance of Microplastics] which affects metabolic process] which results in decreased abundance of 4-toluenesulfonic acid, in Liver, Epithelial Cells, Cell Line, Transformed (PMID 38065500)
